EC 2.4.1.366: ginsenoside F1 6-O-glucosyltransferase

Reaction catalysed:
- (20S)-ginsenoside F1 + UDP-alpha-D-glucose = (20S)-ginsenoside Rg1 + UDP + H(+)
Other names: UGTPg101
Comments:
- The enzyme, characterized from the plant Panax ginseng, glucosylates the C-6 position of ginsenoside F1.
- The enzyme also glucosylates the C-20 position of protopanaxatriol, which forms ginsenoside F1 (cf. EC 2.4.1.363).
- However, unlike EC 2.4.1.367, it is not able to glucosylate the C-6 position of protopanaxatriol when position C-20 is not glucosylated.
Class: Transferases (EC 2.-.-.-) > Glycosyltransferases (EC 2.4.-.-) > Hexosyltransferases (EC 2.4.1.-)
Rhea reactions: (20S)-ginsenoside F1 + UDP-alpha-D-glucose = (20S)-ginsenoside Rg1 + UDP + H(+) (RHEA:58008)
Pathways recorded on its proteins:
- Secondary metabolite biosynthesis; terpenoid biosynthesis (2)

Swiss-Prot proteins (2 in 1 organisms):
- Panax ginseng (Korean ginseng): UGT101 (A0A0K0PVM5), UGT103 (A0A0K0PVL3)
